# Vascular endothelial growth factor A (VEGFA, UniProt P15692)

Organism: Homo sapiens
Copies in the complex: 2

## Reactions it takes part in
hypoxia-inducible factor-1α => Vascular endothelial growth factor A

## Function
Growth factor active in angiogenesis, vasculogenesis and endothelial cell growth. Induces endothelial cell proliferation, promotes cell migration, inhibits apoptosis and induces permeabilization of blood vessels. Binds to the FLT1/VEGFR1 and KDR/VEGFR2 receptors, heparan sulfate and heparin. NRP1/Neuropilin-1 binds isoforms VEGF-165 and VEGF-145. Isoform VEGF165B binds to KDR but does not activate downstream signaling pathways, does not activate angiogenesis and inhibits tumor growth